SCML2 (Homo sapiens): relations recorded in PhosphoSitePlus

SCML2 has its phosphorylation controlled by CDK1 [PMID 15302935, 16964243, 18452278, 18669648, 18847512, 19276368 and 34 more]; CDK2 [PMID 15302935, 16964243, 18452278, 18669648, 18847512, 19276368 and 34 more]; CHEK1 [PMID 17525332, 23186163, 23749302, 25159151, 37353627].